MNXR101530: Monogalactosyldiacylglycerol synthase (18:1(9Z)/16:0)

Reaction: UDP (MNXM1102128) + Monogalactosyldiacylglycerol (1-(9Z)-octadecenoyl,2-hexadecanoyl, 18:1(9Z)/16:0) (MNXM146593) = UDP-alpha-D-galactose (MNXM1104754) + 1,2-Diacyl-sn-glycerol (1-(9Z)-octadecenoyl,2-hexadecanoyl, 18:1(9Z)/16:0) (MNXM146745)
Not balanced or not checked.
Compounds:
- UDP (MNXM1102128; chebi:58223), C9H11N2O12P2, charge -3, SMILES O=C1C=CN([C@@H]2O[C@H](COP(=O)([O-])OP(=O)([O-])[O-])[C@@H](O)[C@H]2O)C(=O)N1
- Monogalactosyldiacylglycerol (1-(9Z)-octadecenoyl,2-hexadecanoyl, 18:1(9Z)/16:0) (MNXM146593; biggM:mgdg1819Z160)
- UDP-alpha-D-galactose (MNXM1104754; chebi:66914), C15H22N2O17P2, charge -2, SMILES O=C1C=CN([C@@H]2O[C@H](COP(=O)([O-])OP(=O)([O-])O[C@H]3O[C@H](CO)[C@H](O)[C@H](O)[C@H]3O)[C@@H](O)[C@H]2O)C(=O)N1
- 1,2-Diacyl-sn-glycerol (1-(9Z)-octadecenoyl,2-hexadecanoyl, 18:1(9Z)/16:0) (MNXM146745; biggM:12dgr1819Z160)

The same reaction in each source database:
- BiGG MGDGS1819Z160 (Monogalactosyldiacylglycerol synthase (18:1(9Z)/16:0)): H+ + Monogalactosyldiacylglycerol (1-(9Z)-octadecenoyl,2-hexadecanoyl, 18:1(9Z)/16:0) + UDP C9H11N2O12P2 = 1,2-Diacyl-sn-glycerol (1-(9Z)-octadecenoyl,2-hexadecanoyl, 18:1(9Z)/16:0) + UDPgalactose
- ModelSEED rxn34975 (monogalactosyldiacylglycerol synthase (18:1(9Z)/16:0); R_MGDGS1819Z160): UDP-galactose + 1,2-Diacyl-sn-glycerol (1-(9Z)-octadecenoyl,2-hexadecanoyl, 18:1(9Z)/16:0) = UDP + H+ + Monogalactosyldiacylglycerol (1-(9Z)-octadecenoyl,2-hexadecanoyl, 18:1(9Z)/16:0)
